Regulon: YhcF regulon
Species: Anaerocellum thermophilum DSM 6725
Database: RegPrecise 3
Biological process: Metabolite transport; Multidrug efflux; Multidrug resistance
Regulator family: GntR/Others
Regulator locus tag: Athe_2352
Regulog: YhcF - Thermoanaerobacterales
Regulator type: Transcription factor
Size: 6 genes in 1 operons
Method: comparative genomics reconstruction; positions are relative to the first gene's start codon

Regulated operons:
Operon yhcF-yhcG-yhcI-yhcJ-yhcH-yhcK
  Site: AGTGTATTATTTAATTAGTACACC at -42 (score 6.7)
  yhcF (Athe_2352): Transcriptional regulator, GntR family
  yhcG (Athe_2351): ABC-type multidrug transport system, ATPase component
  yhcI (Athe_2350): ABC-type multidrug transport system, permease component
  yhcJ (Athe_2349): Conserved membrane protein
  yhcH (Athe_2348): ABC transporter, ATP-binding protein
  yhcK (Athe_2347): Conserved membrane protein
